P-type Ag+ transporter
EC 7.2.2.15
Class: Translocases > Catalysing the translocation of inorganic cations > Linked to the hydrolysis of a nucleoside triphosphate
Systematic name: ATP phosphohydrolase (P-type, Ag+-exporting)
Also called: Ag+-exporting ATPase

Reaction:
ATP + H2O + Ag+[side 1] = ADP + phosphate + Ag+[side 2]

Substrates:
ATP; H2O; Ag+[side 1]

Products:
ADP; phosphate; Ag+[side 2]

Comment:
A P-type ATPase that exports Ag+ ions from some bacteria, archaea as well as from some animal tissues. The proteins also transport Cu+ ions (cf. EC 7.2.2.8, P-type Cu+ transporter).

Orthologs:
P-type Ag+ transporter (silP, K23254)

History:
EC 7.2.2.15 created 2000 as EC 3.6.3.53, transferred 2018 to EC 7.2.2.15

References:
Gupta A et al. Molecular basis for resistance to silver cations in Salmonella. Nat Med 5:183-8 (1999) PMID:9930866
Bury NR et al. ATP-dependent silver transport across the basolateral membrane of rainbow trout gills. Toxicol Appl Pharmacol 159:1-8 (1999) PMID:10448119
